# RBPJL (recombination signal binding protein for immunoglobulin kappa J region like)

Organism: Homo sapiens
Source: CollecTRI
Content: signed transcription factor to target gene interactions collected from curated and text-mined resources

Targets with no sign in the literature, counted as activated by default (2):
- PTF1A (pancreas associated transcription factor 1a): ExTRI; PMID 23339455
- KAT2B (lysine acetyltransferase 2B): ExTRI; PMID 23339455
